Automatic matches of the figure's words to Homo sapiens gene names (unchecked): SNHG3, MMP9, CDH1, CDH2, VEGFC, CXCL1, IL6, CCL2, CCR2, CD4, MT-CO2

Caption: HuR exerts multifaceted regulatory effects within the CRC tumor microenvironment. This figure outlines the mechanisms by which HuR influences CRC progression from the perspective of the TME, as it promotes CRC development by enhancing inflammation, inducing immune suppression, remodeling the ECM, mediating EVs, and promoting angiogenesis and lymphangiogenesis. HuR interacts with immune cells such as Th17 and B cells, upregulating immune checkpoint molecules to induce immunosuppression, while it decreases M1 macrophages and promotes M2 polarization, simultaneously activating MDSCs and macrophages through direct and indirect mechanisms. Moreover, HuR enhances the secretion of inflammatory cytokines such as IL-6, IL-8, and TNF-α, thereby amplifying the inflammatory response in the TME. Furthermore, HuR promotes pro-angiogenic factors and VEGF expression, leading to vascular and lymphatic vessel formation. In the ECM, HuR facilitates CRC progression by upregulating galectin-3 and the uPA/uPAR pathway, increasing Snail and MMP-9 expression, and driving ECM remodeling, while CAFs in the ECM transfer lncRNAs via EVs to CRC cells to enhance tumor progression, and CRC-derived EVs further contribute to inflammation and angiogenesis. These five factors interact dynamically and collectively regulate CRC progression and metastasis
Paper: Post-transcriptional regulation by HuR in colorectal cancer: impacts on tumor progression and therapeutic strategies. Yilin Shi, et al. Front Immunol. 2025;16(NA). PMC12586015, F4
Pathway figure: HuR exerts multifaceted regulatory effects within the CRC tumor microenvironment
